Tnpo1: innate immunity interactions
Curated in InnateDB. Organism: Mus musculus.

Eed physically associates with Tnpo1 (physical association). coimmunoprecipitation, stem cell, embryo, PMID 24457600